MNXR159875: O-antigen group O:21 polymerase yielding a short O antigen length (15 repeat units)

Reaction: Periplasmic O antigen group O:21 polysaccharide with a short chain length (15 repeat units) + 4 undecaprenyl diphosphate = 5 Periplasmic O antigen group O:21 repeat unit on undecaprenyl diphosphate carrier
Not balanced or not checked.
Compounds:
- Periplasmic O antigen group O:21 polysaccharide with a short chain length (15 repeat units) (MNXM1092305; biggM:OA21_ST)
- undecaprenyl diphosphate (MNXM1364680; chebi:53042), C55H92O7P2, charge 0, SMILES CC(C)=CCCC(C)=CCCC(C)=CCCC(C)=CCCC(C)=CCCC(C)=CCCC(C)=CCCC(C)=CCCC(C)=CCCC(C)=CCCC(C)=CCOP(=O)(O)OP(=O)(O)O
- Periplasmic O antigen group O:21 repeat unit on undecaprenyl diphosphate carrier (MNXM1094363; biggM:udcdpgalnac_b1_3_gal_a1_4_gal_b1_3_galnac_a1_3_glcnac)

The same reaction in each source database:
- BiGG OA21PST (O-antigen group O:21 polymerase yielding a short O antigen length (15 repeat units)): 4 Undecaprenyl diphosphate + Periplasmic O antigen group O:21 polysaccharide with a short chain length (15 repeat units) = 5 Periplasmic O antigen group O:21 repeat unit on undecaprenyl diphosphate carrier
